MNXR192619: lactosylceramide alpha-2,3-sialyltransferase

Reaction: CMP + a ganglioside GM1a = CMP-N-acetyl-beta-neuraminate + a ganglioside GA1 (d18:1(4E))
Not balanced or not checked.
Compounds:
- CMP (MNXM1103302; chebi:60377), C9H12N3O8P, charge -2, SMILES NC1=NC(=O)N([C@@H]2O[C@H](COP(=O)([O-])[O-])[C@@H](O)[C@H]2O)C=C1
- a ganglioside GM1a (MNXM1105924; metacycM:CPD-7188), C56H95N3O31*, charge -1, SMILES [*]C(=O)N[C@@H](CO[C@@H]1O[C@H](CO)[C@@H](O[C@@H]2O[C@H](CO)[C@H](O[C@@H]3O[C@H](CO)[C@H](O)[C@H](O[C@@H]4O[C@H](CO)[C@H](O)[C@H](O)[C@H]4O)[C@H]3NC(C)=O)[C@H](O[C@]3(C(=O)[O-])C[C@H](O)[C@@H](NC(C)=O)[C@H]([C@H](O)[C@H](O)CO)O3)[C@H]2O)[C@H](O)[C@H]1O)[C@H](O)/C=C/CCCCCCCCCCCCC
- CMP-N-acetyl-beta-neuraminate (MNXM1103953; chebi:57812), C20H29N4O16P, charge -2, SMILES CC(=O)N[C@H]1[C@H]([C@H](O)[C@H](O)CO)O[C@](OP(=O)([O-])OC[C@H]2O[C@@H](N3C=CC(N)=NC3=O)[C@H](O)[C@@H]2O)(C(=O)[O-])C[C@@H]1O
- a ganglioside GA1 (d18:1(4E)) (MNXM1104127; chebi:27938), C45H79N2O23*, charge 0, SMILES [*]C(=O)N[C@@H](CO[C@@H]1O[C@H](CO)[C@@H](O[C@@H]2O[C@H](CO)[C@H](O[C@@H]3O[C@H](CO)[C@H](O)[C@H](O[C@@H]4O[C@H](CO)[C@H](O)[C@H](O)[C@H]4O)[C@H]3NC(C)=O)[C@H](O)[C@H]2O)[C@H](O)[C@H]1O)[C@H](O)/C=C/CCCCCCCCCCCCC
EC numbers: 2.4.3.9 (lactosylceramide alpha-2,3-sialyltransferase)

The same reaction in each source database:
- MetaCyc RXN-18290: CMP-N-acetyl-beta-neuraminate + a ganglioside GA1 => a ganglioside GM1a + CMP + H+
